The Aromatic Acid Exporter (ArAE) Family (TC 2.A.85)

Transporter Classification Database family. Class 2: Electrochemical Potential-driven Transporters; subclass 2.A: Porters (uniporters, symporters, antiporters). Superfamily: Major Facilitator (MFS) Superfamily.

The ArAE family consists of bacterial and eukaryotic members from plants, yeast and protozoans. The bacterial proteins are of 655 to 755 amino acyl residues and exhibit a repeat sequence due to an internal gene duplication event with residue positions 1-180 exhibiting 6 putative TMSs, residue positions 181-320 being hydrophilic, residue positions 320-460 exhibiting another 6 putative TMSs, and residue positions 460-660 being hydrophilic in an average hydropathy plot. There are four E. coli homologues as well as one from H. influenzae and one from Synechocystis. At least two ArAE family members are encoded within operons that also encode membrane fusion proteins (MFP; TC #8.A.1). This provides the basis for suggesting that these proteins catalyze efflux (Harley and Saier, 2000).

The plant proteins are of 506-560 residues and exhibit only 6 putative TMSs (residue positions 60-270 in the average hydropathy plot) followed by a long hydrophilic domain (residue positions 271-650). The P. falciparum and S. pombe proteins are 669 and 977 residues in length. The S. pombe protein has a topology resembling the bacterial proteins although it clusters phylogenetically with the eukaryotic proteins. The P. falciparum protein exhibits repeats of the hydrophilic domain but may not be a transporter. None of these eukaryotic proteins is functionally characterized.

A single member of the ArAE family has been functionally characterized (Van Dyk et al., 2004). This protein is YhcP of E. coli which depends on a membrane fusion protein (MFP family; TC #8.A.1), YhcQ, for activity. This protein proves to be a pmf-dependent para-hydroxybenzoic acid (pHBA) efflux pump (Van Dyk et al., 2004). Only a few aromatic carboxylic acids of hundreds of compounds tested proved to be substrates of the YhcQP (AaeAB) efflux pump. It may function as a 'metabolic relief valve' to relieve the toxic effects of unbalanced metabolism.

Half-sized homologues are also found in the NCBI database, although these have not been characterized biochemically. One such protein is YqjA of Bacillus subtilis (322 aas). It has 5 or 6 TMSs (residues 17-141) followed by a 180 residue hydrophilic domain (TC #2.A.85.5.1), and is very distantly related to the full-length proteins.